Pathway figure: Therapeutic targeting of HGF/c-Met pathway
Paper: c-Met expression in renal cell carcinoma with bone metastases. Rita Silva Paiva, et al. J Bone Oncol. 2020 Dec;25:100315. PMC7527574, F1
Possible Homo sapiens genes, matched automatically to the figure's text: HGF, AXL, SRC, MTOR, BAD

Caption: Therapeutic targeting of HGF/c-Met pathway. c-Met pathway inhibition can be achieved using c-Met tyrosine kinase inhibitors, like cabozantinib, tivantinib, and TAS-115 (black boxes), through inhibition of several signalling pathways responsible for promoting proliferation, migration, invasion, and metastases formation. AKT serine/threonine-protein kinase, AXL AXL receptor tyrosine kinase, BAD BCL2 associated agonist of cell death, ERK extracellular signal-regulated kinase, MEK mitogen-activated protein kinase kinase , mTOR mammalian target of rapamycin, NF-κB nuclear factor kappa B, p38 p38 mitogen-activated protein kinase, PI3K phosphoinositide 3-kinase, RAS rat sarcoma virus homolog, RAF RAF serine/threonine-protein kinase, SRC proto-oncogene tyrosine-protein kinase, STAT signal transducer and activator of transcription, VEGF vascular endothelial growth factor, VEGFR vascular endothelial growth factor receptor.
